DSG1: pathway-derived functional interactions
Reactome functional interaction network. Organism: Homo sapiens.

- DSG1 is acted on by [catalysis] CASP3.
- DSG1 is acted on by [expression control] EP300.
- DSG1 is functionally linked, without direction, to [same complex, shared input] FLG, PERP.
- DSG1 is functionally linked, without direction, to [same complex] DSC1, DSC2, DSC3, DSP, JUP, PKP1, PKP2, PKP3, PKP4.